Protein: Lima1 (LIM domain and actin binding 1)
Species: Mus musculus
Database: PhosphoSitePlus regulatory sites
Protein type: Actin-binding; Cytoskeletal; Motility/polarity/chemotaxis
UniProt: Q9ERG0

Modified sites with a known effect (3):
- S360 phosphorylation: PMHPKPLsPDARTSS | function: molecular association, regulation; intracellular localization | process: cell motility, induced; cytoskeletal reorganization | protein binding: ACTB (disrupted) | note: destabilization of stress fibres, membrane ruffle formation | PMID 17875928
- S602 phosphorylation: FRTSSIKsPKASSPS | function: molecular association, regulation; intracellular localization | process: cell motility, induced; cytoskeletal reorganization | protein binding: ACTB (disrupted) | note: destabilization of stress fibres, membrane ruffle formation | PMID 17875928
- S692 phosphorylation: NHVHAQQsPLEPEAP | function: molecular association, regulation | process: cell motility, induced; cytoskeletal reorganization | protein binding: ACTB (disrupted) | note: destabilization of stress fibres, membrane ruffle formation | PMID 17875928
